Relations of Homo sapiens PLEKHG6 in Comparative Toxicogenomics Database, through Pathway Commons
Pathway Commons computed the links between genes from records about chemicals. Many just mean that two genes share a chemical or a treatment in the cited papers.

PLEKHG6 has its expression controlled by NOG [PMID 27188386]; TGFB1 [PMID 30165855].
PLEKHG6 is affected by 17beta-estradiol [PMID 30165855]; Aflatoxin B2 alpha [PMID 30157460]; Arsenic [PMID 25304211]; Licochalcone B [PMID 33647349]; S-(1,2-dichlorovinyl)-L-cysteine [PMID 35811015]; aflatoxin B1 [PMID 27153756]; aristolochic acid A [PMID 33212167]; benzo[a]pyrene [PMID 27901495, 32234424]; calcitriol [PMID 21592394, 26485663]; dorsomorphin [PMID 27188386]; iron dichloride [PMID 35984750]; lipopolysaccharide [PMID 35811015]; testosterone [PMID 21592394]; urethane [PMID 28818685]; valproic acid [PMID 21427059, 26272509, 27188386].